Type: protein
Organism: Homo sapiens

Targets:
1. [this protein] down-regulates the activity of ATF2 by binding. PMID 18671972
2. [this protein] down-regulates the activity of JUN by binding. PMID 18671972

Regulator: JDP2
Identifier: Q8WYK2
Protein name: Jun dimerization protein 2